MNXR100113: Gamma-glutamyl-gamma aminobutyric acid dehydrogenase

Reaction: 4-(gamma-L-glutamylamino)butanal (MNXM1378) + NADP(+) (MNXM5) + H2O (WATER) = 4-(gamma-L-glutamylamino)butanoate (MNXM1406) + 2 H(+) (MNXM1) + NADPH (MNXM738702)
Mass and charge balanced.
Compounds:
- 4-(gamma-L-glutamylamino)butanal (MNXM1378; chebi:61508), C9H16N2O4, charge 0, SMILES [NH3+][C@@H](CCC(=O)NCCCC=O)C(=O)[O-]
- NADP(+) (MNXM5; chebi:58349), C21H25N7O17P3, charge -3, SMILES NC(=O)C1=CC=C[N+]([C@@H]2O[C@H](COP(=O)([O-])OP(=O)([O-])OC[C@H]3O[C@@H](N4C=NC5=C4N=CN=C5N)[C@H](OP(=O)([O-])[O-])[C@@H]3O)[C@@H](O)[C@H]2O)=C1
- H2O (WATER; mnx:WATER), H2O, charge 0, SMILES [H]O[H]
- 4-(gamma-L-glutamylamino)butanoate (MNXM1406; chebi:58800), C9H15N2O5, charge -1, SMILES [NH3+][C@@H](CCC(=O)NCCCC(=O)[O-])C(=O)[O-]
- H(+) (MNXM1; mnx:PROTON), H, charge 1, SMILES [H+]
- NADPH (MNXM738702; chebi:57783), C21H26N7O17P3, charge -4, SMILES NC(=O)C1=CN([C@@H]2O[C@H](COP(=O)([O-])OP(=O)([O-])OC[C@H]3O[C@@H](N4C=NC5=C4N=CN=C5N)[C@H](OP(=O)([O-])[O-])[C@@H]3O)[C@@H](O)[C@H]2O)C=CC1
EC numbers: 1.2.1.-; 1.2.1.99 (4-(gamma-glutamylamino)butanal dehydrogenase)

The same reaction in each source database:
- BiGG GGGABADr (Gamma-glutamyl-gamma aminobutyric acid dehydrogenase): Gamma-glutamyl-gamma aminobutyric acid + 2 H+ + Nicotinamide adenine dinucleotide phosphate - reduced = Gamma-glutamyl-gamma-butyraldehyde + H2O H2O + Nicotinamide adenine dinucleotide phosphate
- KEGG R07418 (4-(gamma-L-glutamylamino)butanal:NADP+ oxidoreductase): gamma-Glutamyl-gamma-aminobutyraldehyde + NADP+ + H2O <=> 4-(L-gamma-Glutamylamino)butanoate + NADPH + H+
- Rhea 28410: 4-(gamma-L-glutamylamino)butanal + NADP(+) + H2O = 4-(gamma-L-glutamylamino)butanoate + NADPH + 2 H(+)
- ModelSEED rxn05127 (R07418; gamma-glutamyl-gamma aminobutyric acid dehydrogenase; gammaglutamyl-gamma-aminobutyraldehyde dehydrogenase): H2O + NADP + gamma-glutamyl-gamma-butyraldehyde = NADPH + 2 H+ + gamma-Glutamyl-GABA
- VMH GGGABADr: Water + Nicotinamide adenine dinucleotide phosphate + gamma-glutamyl-gamma-butyraldehyde => Nicotinamide adenine dinucleotide phosphate - reduced + 2 h + gamma-glutamyl-gamma aminobutyric acid
